Pathway figure: Dynamically asserted instances of interactions
Paper: Drug interaction prediction using ontology-driven hypothetical assertion framework for pathway generation followed by numerical simulation. Takeshi Arikuma, et al. BMC Bioinformatics. 2008;9(Suppl 6):S11-S11. PMC2423434, F5
Automatic matches of the figure's words to Homo sapiens gene names (unchecked): DDI2, DDI1, CYP3A4, APC

Caption: Dynamically asserted instances of interactions. Rectangles are owl classes corresponding to intension. Circles are owl instances corresponding to molecular events and attribute. Detected drug interactions were hypothetically asserted as owl instances (dotted circles) along with hasSubprocess properties (dotted and dashed edges).
